Ortholog: 4-hydroxy-3-prenylphenylpyruvate oxygenase / 4-hydroxy-3-prenylbenzoate synthase
KEGG ortholog K12708
Symbol: novR, cloR
EC: 1.13.11.83, 1.13.12.23

## Reactions catalysed
3-Dimethylallyl-4-hydroxyphenylpyruvate + Oxygen <=> 3-Dimethylallyl-4-hydroxymandelic acid + CO2 (R06758)
3-Dimethylallyl-4-hydroxymandelic acid + Oxygen <=> 3-Dimethylallyl-4-hydroxybenzoate + CO2 + H2O (R06759)

## Pathways
Novobiocin biosynthesis (map00401)
Biosynthesis of secondary metabolites (map01110)

## Functional classification
Enzymes > 1. Oxidoreductases > 1.13  Acting on single donors with incorporation of molecular oxygen (oxygenases) > 1.13.11  With incorporation of two atoms of oxygen > 1.13.11.83  4-hydroxy-3-prenylphenylpyruvate oxygenase
Enzymes > 1. Oxidoreductases > 1.13  Acting on single donors with incorporation of molecular oxygen (oxygenases) > 1.13.12  With incorporation of one atom of oxygen (internal monooxygenases or internal mixed-function oxidases) > 1.13.12.23  4-hydroxy-3-prenylbenzoate synthase

## Cross-references
COG: COG0235

## References
Pojer F et al. CloR, a bifunctional non-heme iron oxygenase involved in clorobiocin biosynthesis. J Biol Chem 278:30661-8 (2003) doi:10.1074/jbc.M303190200
